Reaction: 2-Hydroxyhexa-2,4-dienoate + H(+) + 3-[(3aS,4S,7aS)-7a-methyl-1,5-dioxo-octahydro-1H-inden-4-yl]propanoate = 3-hydroxy-5,9,17-trioxo-4,5:9,10-disecoandrosta-1(10),2-dien-4-oic acid + H2O
Mass and charge balanced.
Compounds:
- 2-Hydroxyhexa-2,4-dienoate (MNXM1363907; sabiorkM:28198), C6H8O3, charge 0, SMILES CC=CC=C(O)C(=O)O
- H(+) (MNXM1; mnx:PROTON), H, charge 1, SMILES [H+]
- 3-[(3aS,4S,7aS)-7a-methyl-1,5-dioxo-octahydro-1H-inden-4-yl]propanoate (MNXM5033; chebi:63692), C13H17O4, charge -1, SMILES C[C@]12CCC(=O)[C@@H](CCC(=O)[O-])[C@@H]1CCC2=O
- 3-hydroxy-5,9,17-trioxo-4,5:9,10-disecoandrosta-1(10),2-dien-4-oic acid (MNXM1371570; chebi:29086), C19H24O6, charge 0, SMILES CC(=CC=C(O)C(=O)O)C(=O)CC[C@@H]1C(=O)CC[C@]2(C)C(=O)CC[C@@H]12
- H2O (WATER; mnx:WATER), H2O, charge 0, SMILES [H]O[H]

The same reaction in each source database:
- SABIO-RK: H2O + 3-Hydroxy-5,9,17-trioxo-4,5:9,10-disecoandrosta-1(10),2-dien-4-oate = 2-Hydroxyhexa-2,4-dienoate + 9,17-Dioxo-1,2,3,4,10,19-hexanorandrostan-5-oic acid

Names: 4,5-9,10-diseco-3-hydroxy-5,9,17-trioxoandrosta-1(10),2-diene-4-oate hydrolase
EC numbers: 3.7.1.17 (4,5-9,10-diseco-3-hydroxy-5,9,17-trioxoandrosta-1(10),2-diene-4-oate hydrolase)
Source identifiers: SABIO-RK 15103
MetaNetX MNXR172877
